glutamate-5-semialdehyde dehydrogenase
Rhea reaction RHEA:19541 (part 1 of 3)

Enzyme classification: EC 1.2.1.41, glutamate-5-semialdehyde dehydrogenase
Equation: L-glutamate 5-semialdehyde + phosphate + NADP(+) = L-glutamyl 5-phosphate + NADPH + H(+)
Left side:
- L-glutamate 5-semialdehyde [L-glutamic 5-semialdehyde zwitterion]: CHEBI:58066; formula C5H9NO3, charge 0; SMILES [NH3+][C@@H](CCC=O)C(=O)[O-]
- phosphate [hydrogenphosphate]: CHEBI:43474; formula HO4P, charge -2; SMILES O=P([O-])([O-])O
- NADP(+) [NADP(3−)]: CHEBI:58349; formula C21H25N7O17P3, charge -3; SMILES NC(=O)c1ccc[n+]([C@@H]2O[C@H](COP(=O)([O-])OP(=O)([O-])OC[C@H]3O[C@@H](n4cnc5c(N)ncnc54)[C@H](OP(=O)([O-])[O-])[C@@H]3O)[C@@H](O)[C@H]2O)c1
Right side:
- L-glutamyl 5-phosphate [L-γ-glutamyl phosphate(2−)]: CHEBI:58274; formula C5H8NO7P, charge -2; SMILES [NH3+][C@@H](CCC(=O)OP(=O)([O-])[O-])C(=O)[O-]
- NADPH [NADPH(4−)]: CHEBI:57783; formula C21H26N7O17P3, charge -4; SMILES NC(=O)C1=CN([C@@H]2O[C@H](COP(=O)([O-])OP(=O)([O-])OC[C@H]3O[C@@H](n4cnc5c(N)ncnc54)[C@H](OP(=O)([O-])[O-])[C@@H]3O)[C@@H](O)[C@H]2O)C=CC1
- H(+) [hydron]: CHEBI:15378; formula H, charge 1; SMILES [H+]
Reaction SMILES (left to right): [H]C(=O)CC[C@H]([NH3+])C(=O)[O-].O=P([O-])([O-])O.NC(=O)C1=CC=C[N+]([C@@H]2O[C@H](COP(=O)([O-])OP(=O)([O-])OC[C@H]3O[C@@H](N4C=NC5=C4N=CN=C5N)[C@H](OP(=O)([O-])[O-])[C@@H]3O)[C@@H](O)[C@H]2O)=C1>>[NH3+][C@@H](CCC(=O)OP(=O)([O-])[O-])C(=O)[O-].NC(=O)C1=CN([C@@H]2O[C@H](COP(=O)([O-])OP(=O)([O-])OC[C@H]3O[C@@H](N4C=NC5=C4N=CN=C5N)[C@H](OP(=O)([O-])[O-])[C@@H]3O)[C@@H](O)[C@H]2O)C=CC1.[H+]
Status: approved, chemically balanced.
Gene Ontology function: GO:0004350 glutamate-5-semialdehyde dehydrogenase (NADP+) activity
Cross-references: EcoCyc GLUTSEMIALDEHYDROG-RXN; MetaCyc GLUTSEMIALDEHYDROG-RXN; KEGG R03313

Enzymes curated in Swiss-Prot (578 proteins, 574 organisms):
- Escherichia coli (strain K12): proA, Gamma-glutamyl phosphate reductase (P07004; experimental; PMID:7034716, PMID:7035170)
- Homo sapiens (Human): ALDH18A1, Delta-1-pyrroline-5-carboxylate synthase (P54886; experimental; PMID:26297558)
- Acaryochloris marina (strain MBIC 11017): proA, Gamma-glutamyl phosphate reductase (B0CFL0; by sequence model)
- Acetivibrio thermocellus (strain ATCC 27405 / DSM 1237 / JCM 9322 / NBRC 103400 / NCIMB 10682 / NRRL B-4536 / VPI 7372) (Clostridium thermocellum): proA, Gamma-glutamyl phosphate reductase (A3DC22; by sequence model)
- Acidiphilium cryptum (strain JF-5): proA, Gamma-glutamyl phosphate reductase (A5FYS4; by sequence model)
- Acidovorax ebreus (strain TPSY) (Diaphorobacter sp. (strain TPSY)): proA, Gamma-glutamyl phosphate reductase (B9MH63; by sequence model)
- Acidovorax sp. (strain JS42): proA, Gamma-glutamyl phosphate reductase (A1WCP4; by sequence model)
- Acinetobacter baumannii (strain AB0057): proA, Gamma-glutamyl phosphate reductase (B7I5F5; by sequence model)
- Acinetobacter baumannii (strain AB307-0294): proA, Gamma-glutamyl phosphate reductase (B7H081; by sequence model)
- Acinetobacter baumannii (strain ACICU): proA, Gamma-glutamyl phosphate reductase (B2I3D3; by sequence model)
- Acinetobacter baumannii (strain ATCC 17978 / DSM 105126 / CIP 53.77 / LMG 1025 / NCDC KC755 / 5377): proA, Gamma-glutamyl phosphate reductase (A3M1Z8; by sequence model)
- Acinetobacter baumannii (strain AYE): proA, Gamma-glutamyl phosphate reductase (B0V4S6; by sequence model)
- Acinetobacter baumannii (strain SDF): proA, Gamma-glutamyl phosphate reductase (B0VKT1; by sequence model)
- Acinetobacter baylyi (strain ATCC 33305 / BD413 / ADP1): proA, Gamma-glutamyl phosphate reductase (Q6FEN5; by sequence model)
- Actinidia deliciosa (Kiwi): Delta-1-pyrroline-5-carboxylate synthase (O04015)
- Actinobacillus pleuropneumoniae serotype 3 (strain JL03): proA, Gamma-glutamyl phosphate reductase (B0BTX9; by sequence model)
- Actinobacillus pleuropneumoniae serotype 5b (strain L20): proA, Gamma-glutamyl phosphate reductase (A3N3P3; by sequence model)
- Actinobacillus pleuropneumoniae serotype 7 (strain AP76): proA, Gamma-glutamyl phosphate reductase (B3H321; by sequence model)
- Actinobacillus succinogenes (strain ATCC 55618 / DSM 22257 / CCUG 43843 / 130Z): proA, Gamma-glutamyl phosphate reductase (A6VMV2; by sequence model)
- Aeromonas hydrophila subsp. hydrophila (strain ATCC 7966 / DSM 30187 / BCRC 13018 / CCUG 14551 / JCM 1027 / KCTC 2358 / NCIMB 9240 / NCTC 8049): proA, Gamma-glutamyl phosphate reductase (A0KNQ8; by sequence model)
- Aeromonas salmonicida (strain A449): proA, Gamma-glutamyl phosphate reductase (A4SJF6; by sequence model)
- Afipia carboxidovorans (strain ATCC 49405 / DSM 1227 / KCTC 32145 / OM5) (Oligotropha carboxidovorans): proA, Gamma-glutamyl phosphate reductase (B6JD19; by sequence model)
- Agathobacter rectalis (strain ATCC 33656 / DSM 3377 / JCM 17463 / KCTC 5835 / VPI 0990) (Eubacterium rectale): proA, Gamma-glutamyl phosphate reductase (C4Z9V4; by sequence model)
- Agrobacterium fabrum (strain C58 / ATCC 33970) (Agrobacterium tumefaciens (strain C58)): proA, Gamma-glutamyl phosphate reductase (Q8UBS1; by sequence model)
- Albidiferax ferrireducens (strain ATCC BAA-621 / DSM 15236 / T118) (Rhodoferax ferrireducens): proA, Gamma-glutamyl phosphate reductase (Q220P2; by sequence model)
- Alcanivorax borkumensis (strain ATCC 700651 / DSM 11573 / NCIMB 13689 / SK2): proA, Gamma-glutamyl phosphate reductase (Q0VN49; by sequence model)
- Aliarcobacter butzleri (strain RM4018) (Arcobacter butzleri): proA, Gamma-glutamyl phosphate reductase (A8EVN0; by sequence model)
- Aliivibrio fischeri (strain ATCC 700601 / ES114) (Vibrio fischeri): proA, Gamma-glutamyl phosphate reductase (Q5E6W0; by sequence model)
- Aliivibrio fischeri (strain MJ11) (Vibrio fischeri): proA, Gamma-glutamyl phosphate reductase (B5FBJ5; by sequence model)
- Alkalilimnicola ehrlichii (strain ATCC BAA-1101 / DSM 17681 / MLHE-1): proA, Gamma-glutamyl phosphate reductase (Q0ABN0; by sequence model)
- Alkaliphilus metalliredigens (strain QYMF): proA, Gamma-glutamyl phosphate reductase (A6TUA0; by sequence model)
- Alkaliphilus oremlandii (strain OhILAs) (Clostridium oremlandii (strain OhILAs)): proA, Gamma-glutamyl phosphate reductase (A8MFQ5; by sequence model)
- Anaeromyxobacter dehalogenans (strain 2CP-C): proA, Gamma-glutamyl phosphate reductase (Q2IMG0; by sequence model)
- Anaeromyxobacter dehalogenans (strain ATCC BAA-258 / DSM 21875 / 2CP-1): proA, Gamma-glutamyl phosphate reductase (B8J8Z7; by sequence model)
- Anaeromyxobacter sp. (strain Fw109-5): proA, Gamma-glutamyl phosphate reductase (A7H6U9; by sequence model)
- Anaeromyxobacter sp. (strain K): proA, Gamma-glutamyl phosphate reductase (B4UM59; by sequence model)
- Anoxybacillus flavithermus (strain DSM 21510 / WK1): proA, Gamma-glutamyl phosphate reductase (B7GJH1; by sequence model)
- Aquifex aeolicus (strain VF5): proA, Gamma-glutamyl phosphate reductase (O67166; by sequence model)
- Arabidopsis thaliana (Mouse-ear cress): P5CSA, Delta-1-pyrroline-5-carboxylate synthase A (P54887); P5CSB, Delta-1-pyrroline-5-carboxylate synthase B (P54888)
- Aromatoleum aromaticum (strain DSM 19018 / LMG 30748 / EbN1) (Azoarcus sp. (strain EbN1)): proA, Gamma-glutamyl phosphate reductase (Q5P255; by sequence model)
- Azoarcus olearius: proA, Gamma-glutamyl phosphate reductase (A1KAH8; by sequence model)
- Azobacteroides pseudotrichonymphae genomovar. CFP2: proA, Gamma-glutamyl phosphate reductase (B6YS10; by sequence model)
- Azotobacter vinelandii (strain DJ / ATCC BAA-1303): proA, Gamma-glutamyl phosphate reductase (C1DMQ0; by sequence model)
- Bacillus anthracis: proA, Gamma-glutamyl phosphate reductase (Q81P27; by sequence model)
- Bacillus anthracis (strain A0248): proA, Gamma-glutamyl phosphate reductase (C3NZU4; by sequence model)
- Bacillus anthracis (strain CDC 684 / NRRL 3495): proA, Gamma-glutamyl phosphate reductase (C3LEW9; by sequence model)
- Bacillus cereus (strain 03BB102): proA, Gamma-glutamyl phosphate reductase (C1EZ15; by sequence model)
- Bacillus cereus (strain AH187): proA, Gamma-glutamyl phosphate reductase (B7HVK6; by sequence model)
- Bacillus cereus (strain AH820): proA, Gamma-glutamyl phosphate reductase (B7JD15; by sequence model)
- Bacillus cereus (strain ATCC 10987 / NRS 248): proA, Gamma-glutamyl phosphate reductase (Q735X3; by sequence model)
- Bacillus cereus (strain B4264): proA, Gamma-glutamyl phosphate reductase (B7H673; by sequence model)
- Bacillus cereus (strain G9842): proA, Gamma-glutamyl phosphate reductase (B7ILK1; by sequence model)
- Bacillus cereus (strain Q1): proA, Gamma-glutamyl phosphate reductase (B9J498; by sequence model)
- Bacillus cereus (strain ZK / E33L): proA, Gamma-glutamyl phosphate reductase (Q639W9; by sequence model)
- Bacillus licheniformis (strain ATCC 14580 / DSM 13 / JCM 2505 / CCUG 7422 / NBRC 12200 / NCIMB 9375 / NCTC 10341 / NRRL NRS-1264 / Gibson 46): proA2, Gamma-glutamyl phosphate reductase 2 (Q65IS9; by sequence model); proA1, Gamma-glutamyl phosphate reductase 1 (Q65KU7; by sequence model)
- Bacillus mycoides (strain KBAB4) (Bacillus weihenstephanensis): proA, Gamma-glutamyl phosphate reductase (A9VK31; by sequence model)
- Bacillus subtilis (strain 168): proA, Gamma-glutamyl phosphate reductase (P39821; by sequence model)
- Bacillus thuringiensis subsp. konkukian (strain 97-27): proA, Gamma-glutamyl phosphate reductase (Q6HHC2; by sequence model)
- Bacillus velezensis (strain DSM 23117 / BGSC 10A6 / LMG 26770 / FZB42) (Bacillus amyloliquefaciens subsp. plantarum): proA, Gamma-glutamyl phosphate reductase (A7Z3T1; by sequence model)
- Bacteroides fragilis (strain ATCC 25285 / DSM 2151 / CCUG 4856 / JCM 11019 / LMG 10263 / NCTC 9343 / Onslow / VPI 2553 / EN-2): proA, Gamma-glutamyl phosphate reductase (Q5LI24; by sequence model)
- Bacteroides fragilis (strain YCH46): proA, Gamma-glutamyl phosphate reductase (Q64Z29; by sequence model)
- Bacteroides thetaiotaomicron (strain ATCC 29148 / DSM 2079 / JCM 5827 / CCUG 10774 / NCTC 10582 / VPI-5482 / E50): proA, Gamma-glutamyl phosphate reductase (Q8A1E8; by sequence model)
- Bartonella bacilliformis (strain ATCC 35685 / KC583 / Herrer 020/F12,63): proA, Gamma-glutamyl phosphate reductase (A1URN6; by sequence model)
- Bartonella henselae (strain ATCC 49882 / DSM 28221 / CCUG 30454 / Houston 1) (Rochalimaea henselae): proA, Gamma-glutamyl phosphate reductase (Q6G4Z0; by sequence model)
- Bartonella quintana (strain Toulouse) (Rochalimaea quintana): proA, Gamma-glutamyl phosphate reductase (Q6G0S6; by sequence model)
- Bartonella tribocorum (strain DSM 28219 / CCUG 45778 / CIP 105476 / IBS 506): proA, Gamma-glutamyl phosphate reductase (A9IMB2; by sequence model)
- Beijerinckia indica subsp. indica (strain ATCC 9039 / DSM 1715 / NCIMB 8712): proA, Gamma-glutamyl phosphate reductase (B2IE42; by sequence model)
- Bifidobacterium adolescentis (strain ATCC 15703 / DSM 20083 / NCTC 11814 / E194a): proA, Gamma-glutamyl phosphate reductase (A1A1U9; by sequence model)
- Bifidobacterium longum (strain NCC 2705): proA, Gamma-glutamyl phosphate reductase (Q8G5H9; by sequence model)
- Bifidobacterium longum subsp. infantis (strain ATCC 15697 / DSM 20088 / JCM 1222 / NCTC 11817 / S12): proA, Gamma-glutamyl phosphate reductase (B7GTL2; by sequence model)
- Bordetella avium (strain 197N): proA, Gamma-glutamyl phosphate reductase (Q2KXE0; by sequence model)
- Bordetella bronchiseptica (strain ATCC BAA-588 / NCTC 13252 / RB50) (Alcaligenes bronchisepticus): proA, Gamma-glutamyl phosphate reductase (Q7WH30; by sequence model)
- Bordetella parapertussis (strain 12822 / ATCC BAA-587 / NCTC 13253): proA, Gamma-glutamyl phosphate reductase (Q7W9M7; by sequence model)
- Bordetella pertussis (strain Tohama I / ATCC BAA-589 / NCTC 13251): proA, Gamma-glutamyl phosphate reductase (Q7VWZ0; by sequence model)
- Bordetella petrii (strain ATCC BAA-461 / DSM 12804 / CCUG 43448 / CIP 107267 / Se-1111R): proA, Gamma-glutamyl phosphate reductase (A9HWX2; by sequence model)
- Brachyspira hyodysenteriae (strain ATCC 49526 / WA1): proA, Gamma-glutamyl phosphate reductase (C0R0B8; by sequence model)
- Bradyrhizobium diazoefficiens (strain JCM 10833 / BCRC 13528 / IAM 13628 / NBRC 14792 / USDA 110): proA, Gamma-glutamyl phosphate reductase (Q89X85; by sequence model)
- Bradyrhizobium sp. (strain BTAi1 / ATCC BAA-1182): proA, Gamma-glutamyl phosphate reductase (A5E961; by sequence model)
- Bradyrhizobium sp. (strain ORS 278): proA, Gamma-glutamyl phosphate reductase (A4YKF1; by sequence model)
- Brucella abortus (strain 2308): proA, Gamma-glutamyl phosphate reductase (Q2YLI7; by sequence model)
- Brucella abortus biovar 1 (strain 9-941): proA, Gamma-glutamyl phosphate reductase (Q57B47; by sequence model)
- Brucella anthropi (strain ATCC 49188 / DSM 6882 / CCUG 24695 / JCM 21032 / LMG 3331 / NBRC 15819 / NCTC 12168 / Alc 37) (Ochrobactrum anthropi): proA, Gamma-glutamyl phosphate reductase (A6WXS2; by sequence model)
- Brucella canis (strain ATCC 23365 / NCTC 10854 / RM-666): proA, Gamma-glutamyl phosphate reductase (A9M880; by sequence model)
- Brucella melitensis biotype 1 (strain ATCC 23456 / CCUG 17765 / NCTC 10094 / 16M): proA, Gamma-glutamyl phosphate reductase (Q8YJ78; by sequence model)
- Brucella melitensis biotype 2 (strain ATCC 23457): proA, Gamma-glutamyl phosphate reductase (C0RF92; by sequence model)
- Brucella ovis (strain ATCC 25840 / 63/290 / NCTC 10512): proA, Gamma-glutamyl phosphate reductase (A5VSI3; by sequence model)
- Brucella suis (strain ATCC 23445 / NCTC 10510): proA, Gamma-glutamyl phosphate reductase (A9WWW7; by sequence model)
- Brucella suis biovar 1 (strain 1330): proA, Gamma-glutamyl phosphate reductase (Q8FYM3; by sequence model)
- Burkholderia ambifaria (strain ATCC BAA-244 / DSM 16087 / CCUG 44356 / LMG 19182 / AMMD) (Burkholderia cepacia (strain AMMD)): proA, Gamma-glutamyl phosphate reductase (Q0BIB2; by sequence model)
- Burkholderia ambifaria (strain MC40-6): proA, Gamma-glutamyl phosphate reductase (B1YTB0; by sequence model)
- Burkholderia cenocepacia (strain HI2424): proA, Gamma-glutamyl phosphate reductase (A0K4I3; by sequence model)
- Burkholderia lata (strain ATCC 17760 / DSM 23089 / LMG 22485 / NCIMB 9086 / R18194 / 383): proA, Gamma-glutamyl phosphate reductase (Q39JM2; by sequence model)
- Burkholderia mallei (strain ATCC 23344): proA, Gamma-glutamyl phosphate reductase (Q62H23; by sequence model)
- Burkholderia orbicola (strain AU 1054): proA, Gamma-glutamyl phosphate reductase (Q1BZ67; by sequence model)
- Burkholderia orbicola (strain MC0-3): proA, Gamma-glutamyl phosphate reductase (B1JVH2; by sequence model)
- Burkholderia pseudomallei (strain 1710b): proA, Gamma-glutamyl phosphate reductase (Q3JNN5; by sequence model)
- Burkholderia pseudomallei (strain K96243): proA, Gamma-glutamyl phosphate reductase (Q63QT9; by sequence model)
- Burkholderia thailandensis (strain ATCC 700388 / DSM 13276 / CCUG 48851 / CIP 106301 / E264): proA, Gamma-glutamyl phosphate reductase (Q2SZ88; by sequence model)
- Burkholderia vietnamiensis (strain G4 / LMG 22486) (Burkholderia cepacia (strain R1808)): proA, Gamma-glutamyl phosphate reductase (A4JBI4; by sequence model)
- Caenorhabditis elegans: alh-13, Probable delta-1-pyrroline-5-carboxylate synthase (P54889)
- Caldanaerobacter subterraneus subsp. tengcongensis (strain DSM 15242 / JCM 11007 / NBRC 100824 / MB4) (Thermoanaerobacter tengcongensis): proA, Gamma-glutamyl phosphate reductase (Q8RAE5; by sequence model)
- Caldicellulosiruptor bescii (strain ATCC BAA-1888 / DSM 6725 / KCTC 15123 / Z-1320) (Anaerocellum thermophilum): proA, Gamma-glutamyl phosphate reductase (B9MK80; by sequence model)
- Caldicellulosiruptor saccharolyticus (strain ATCC 43494 / DSM 8903 / Tp8T 6331): proA, Gamma-glutamyl phosphate reductase (A4XK60; by sequence model)
- Campylobacter curvus (strain 525.92): proA, Gamma-glutamyl phosphate reductase (A7GVZ7; by sequence model)
- Campylobacter jejuni subsp. jejuni serotype O:2 (strain ATCC 700819 / NCTC 11168): proA, Gamma-glutamyl phosphate reductase (P53000; by sequence model)
- Campylobacter jejuni subsp. jejuni serotype O:23/36 (strain 81-176): proA, Gamma-glutamyl phosphate reductase (A1VYR7; by sequence model)
- Carboxydothermus hydrogenoformans (strain ATCC BAA-161 / DSM 6008 / Z-2901): proA, Gamma-glutamyl phosphate reductase (Q3AF39; by sequence model)
- Caulobacter sp. (strain K31): proA, Gamma-glutamyl phosphate reductase (B0T315; by sequence model)
- Caulobacter vibrioides (strain ATCC 19089 / CIP 103742 / CB 15) (Caulobacter crescentus): proA, Gamma-glutamyl phosphate reductase (Q9A2X6; by sequence model)
- Cereibacter sphaeroides (strain ATCC 17023 / DSM 158 / JCM 6121 / CCUG 31486 / LMG 2827 / NBRC 12203 / NCIMB 8253 / ATH 2.4.1.) (Rhodobacter sphaeroides): proA, Gamma-glutamyl phosphate reductase (Q3IXX7; by sequence model)
- Cereibacter sphaeroides (strain ATCC 17029 / ATH 2.4.9) (Rhodobacter sphaeroides): proA, Gamma-glutamyl phosphate reductase (A3PQJ2; by sequence model)
- Cereibacter sphaeroides (strain KD131 / KCTC 12085) (Rhodobacter sphaeroides): proA, Gamma-glutamyl phosphate reductase (B9KW06; by sequence model)
- Chelativorans sp. (strain BNC1): proA, Gamma-glutamyl phosphate reductase (Q11CP8; by sequence model)
- Chlorobaculum parvum (strain DSM 263 / NCIMB 8327) (Chlorobium vibrioforme subsp. thiosulfatophilum): proA, Gamma-glutamyl phosphate reductase (B3QPW0; by sequence model)
- Chlorobaculum tepidum (strain ATCC 49652 / DSM 12025 / NBRC 103806 / TLS) (Chlorobium tepidum): proA, Gamma-glutamyl phosphate reductase (Q8KCE9; by sequence model)
- Chlorobium chlorochromatii (strain CaD3): proA, Gamma-glutamyl phosphate reductase (Q3ARL1; by sequence model)
- Chlorobium limicola (strain DSM 245 / NBRC 103803 / 6330): proA, Gamma-glutamyl phosphate reductase (B3EE24; by sequence model)
- Chlorobium luteolum (strain DSM 273 / BCRC 81028 / 2530) (Pelodictyon luteolum): proA, Gamma-glutamyl phosphate reductase (Q3B2U3; by sequence model)
- Chlorobium phaeobacteroides (strain BS1): proA, Gamma-glutamyl phosphate reductase (B3EPD4; by sequence model)
- Chlorobium phaeovibrioides (strain DSM 265 / 1930) (Prosthecochloris vibrioformis (strain DSM 265)): proA, Gamma-glutamyl phosphate reductase (A4SFP8; by sequence model)
- Chloroflexus aggregans (strain MD-66 / DSM 9485): proA, Gamma-glutamyl phosphate reductase (B8G8E0; by sequence model)
- Chloroflexus aurantiacus (strain ATCC 29364 / DSM 637 / Y-400-fl): proA, Gamma-glutamyl phosphate reductase (B9LE47; by sequence model)
- Chloroflexus aurantiacus (strain ATCC 29366 / DSM 635 / J-10-fl): proA, Gamma-glutamyl phosphate reductase (A9WBM7; by sequence model)
- Chromobacterium violaceum (strain ATCC 12472 / DSM 30191 / JCM 1249 / CCUG 213 / NBRC 12614 / NCIMB 9131 / NCTC 9757 / MK): proA, Gamma-glutamyl phosphate reductase (Q7NQ51; by sequence model)
- Chromohalobacter israelensis (strain ATCC BAA-138 / DSM 3043 / CIP 106854 / NCIMB 13768 / 1H11) (Chromohalobacter salexigens): proA, Gamma-glutamyl phosphate reductase (Q1QXB4; by sequence model)
- Citrifermentans bemidjiense (strain ATCC BAA-1014 / DSM 16622 / JCM 12645 / Bem) (Geobacter bemidjiensis): proA, Gamma-glutamyl phosphate reductase (B5EEI4; by sequence model)
- Citrobacter koseri (strain ATCC BAA-895 / CDC 4225-83 / SGSC4696): proA, Gamma-glutamyl phosphate reductase (A8AKP4; by sequence model)
- Clavibacter michiganensis subsp. michiganensis (strain NCPPB 382): proA, Gamma-glutamyl phosphate reductase (A5CR34; by sequence model)
- Clostridium acetobutylicum (strain ATCC 824 / DSM 792 / JCM 1419 / IAM 19013 / LMG 5710 / NBRC 13948 / NRRL B-527 / VKM B-1787 / 2291 / W): proA, Gamma-glutamyl phosphate reductase (Q97E62; by sequence model)
- Clostridium beijerinckii (strain ATCC 51743 / NCIMB 8052) (Clostridium acetobutylicum): proA, Gamma-glutamyl phosphate reductase (A6LPD5; by sequence model)
- Clostridium botulinum (strain Alaska E43 / Type E3): proA, Gamma-glutamyl phosphate reductase (B2UX78; by sequence model)
- Clostridium botulinum (strain Eklund 17B / Type B): proA, Gamma-glutamyl phosphate reductase (B2THG5; by sequence model)
- Clostridium kluyveri (strain ATCC 8527 / DSM 555 / NBRC 12016 / NCIMB 10680 / K1): proA, Gamma-glutamyl phosphate reductase (A5N0V1; by sequence model)
- Clostridium kluyveri (strain NBRC 12016): proA, Gamma-glutamyl phosphate reductase (B9E4Q5; by sequence model)
- Clostridium novyi (strain NT): proA, Gamma-glutamyl phosphate reductase (A0PXA4; by sequence model)
- Clostridium perfringens (strain 13 / Type A): proA, Gamma-glutamyl phosphate reductase (Q8XHA7; by sequence model)
- Clostridium perfringens (strain ATCC 13124 / DSM 756 / JCM 1290 / NCIMB 6125 / NCTC 8237 / Type A): proA, Gamma-glutamyl phosphate reductase (Q0TM73; by sequence model)
- Clostridium perfringens (strain SM101 / Type A): proA, Gamma-glutamyl phosphate reductase (Q0SPX8; by sequence model)
- Clostridium tetani (strain Massachusetts / E88): proA, Gamma-glutamyl phosphate reductase (Q896G4; by sequence model)
- Colwellia psychrerythraea (strain 34H / ATCC BAA-681) (Vibrio psychroerythus): proA, Gamma-glutamyl phosphate reductase (Q47UQ0; by sequence model)
- Corynebacterium diphtheriae (strain ATCC 700971 / NCTC 13129 / Biotype gravis): proA, Gamma-glutamyl phosphate reductase (Q6NFW0; by sequence model)
- Corynebacterium efficiens (strain DSM 44549 / YS-314 / AJ 12310 / JCM 11189 / NBRC 100395): proA, Gamma-glutamyl phosphate reductase (Q8FN87; by sequence model)
- Corynebacterium glutamicum (strain ATCC 13032 / DSM 20300 / JCM 1318 / BCRC 11384 / CCUG 27702 / LMG 3730 / NBRC 12168 / NCIMB 10025 / NRRL B-2784 / 534): proA, Gamma-glutamyl phosphate reductase (P0C1E0; by sequence model)
- Corynebacterium glutamicum (strain R): proA, Gamma-glutamyl phosphate reductase (A4QG75; by sequence model)
- Corynebacterium jeikeium (strain K411): proA, Gamma-glutamyl phosphate reductase (Q4JWT3; by sequence model)
- Corynebacterium melassecola: proA, Gamma-glutamyl phosphate reductase (P0C1E1; by sequence model)
- Cronobacter sakazakii (strain ATCC BAA-894) (Enterobacter sakazakii): proA, Gamma-glutamyl phosphate reductase (A7MI49; by sequence model)
- Cupriavidus metallidurans (strain ATCC 43123 / DSM 2839 / NBRC 102507 / CH34) (Ralstonia metallidurans): proA, Gamma-glutamyl phosphate reductase (Q1LJ33; by sequence model)
- Cupriavidus necator (strain ATCC 17699 / DSM 428 / KCTC 22496 / NCIMB 10442 / H16 / Stanier 337) (Ralstonia eutropha): proA, Gamma-glutamyl phosphate reductase (Q0K710; by sequence model)
- Cupriavidus pinatubonensis (strain JMP 134 / LMG 1197) (Cupriavidus necator (strain JMP 134)): proA, Gamma-glutamyl phosphate reductase (Q46XE1; by sequence model)
- Cupriavidus taiwanensis (strain DSM 17343 / BCRC 17206 / CCUG 44338 / CIP 107171 / LMG 19424 / R1) (Ralstonia taiwanensis (strain LMG 19424)): proA, Gamma-glutamyl phosphate reductase (B3R6R0; by sequence model)
- Cutibacterium acnes (strain DSM 16379 / KPA171202) (Propionibacterium acnes): proA, Gamma-glutamyl phosphate reductase (Q6A9H6; by sequence model)
- Cyanothece sp. (strain PCC 7425 / ATCC 29141): proA, Gamma-glutamyl phosphate reductase (B8HYG3; by sequence model)
- Dechloromonas aromatica (strain RCB): proA, Gamma-glutamyl phosphate reductase (Q47IN4; by sequence model)
- Dehalococcoides mccartyi (strain ATCC BAA-2100 / JCM 16839 / KCTC 5957 / BAV1): proA, Gamma-glutamyl phosphate reductase (A5FQ48; by sequence model)
- Dehalococcoides mccartyi (strain ATCC BAA-2266 / KCTC 15142 / 195) (Dehalococcoides ethenogenes (strain 195)): proA, Gamma-glutamyl phosphate reductase (Q3Z6Z9; by sequence model)
- Dehalococcoides mccartyi (strain CBDB1): proA, Gamma-glutamyl phosphate reductase (Q3ZYH9; by sequence model)
- Deinococcus geothermalis (strain DSM 11300 / CIP 105573 / AG-3a): proA, Gamma-glutamyl phosphate reductase (Q1IZP1; by sequence model)
- Deinococcus radiodurans (strain ATCC 13939 / DSM 20539 / JCM 16871 / CCUG 27074 / LMG 4051 / NBRC 15346 / NCIMB 9279 / VKM B-1422 / R1): proA, Gamma-glutamyl phosphate reductase (Q9RTD9; by sequence model)
- Delftia acidovorans (strain DSM 14801 / SPH-1): proA, Gamma-glutamyl phosphate reductase (A9C1G5; by sequence model)
- Desulfatibacillum aliphaticivorans: proA, Gamma-glutamyl phosphate reductase (B8FM70; by sequence model)
- Desulfitobacterium hafniense (strain DSM 10664 / DCB-2): proA, Gamma-glutamyl phosphate reductase (B8FUB6; by sequence model)
- Desulfitobacterium hafniense (strain Y51): proA, Gamma-glutamyl phosphate reductase (Q24XR6; by sequence model)
- Desulforamulus reducens (strain ATCC BAA-1160 / DSM 100696 / MI-1) (Desulfotomaculum reducens): proA, Gamma-glutamyl phosphate reductase (A4J3Q0; by sequence model)
- Desulforapulum autotrophicum (strain ATCC 43914 / DSM 3382 / VKM B-1955 / HRM2) (Desulfobacterium autotrophicum): proA, Gamma-glutamyl phosphate reductase (C0QLF1; by sequence model)
- Desulfosudis oleivorans (strain DSM 6200 / JCM 39069 / Hxd3) (Desulfococcus oleovorans): proA, Gamma-glutamyl phosphate reductase (A8ZRY3; by sequence model)
- Desulfotalea psychrophila (strain LSv54 / DSM 12343): proA, Gamma-glutamyl phosphate reductase (Q6AK09; by sequence model)
- Desulfovibrio desulfuricans (strain ATCC 27774 / DSM 6949 / MB): proA, Gamma-glutamyl phosphate reductase (B8J495; by sequence model)
- Dictyoglomus thermophilum (strain ATCC 35947 / DSM 3960 / H-6-12): proA, Gamma-glutamyl phosphate reductase (B5YEQ8; by sequence model)
- Dictyoglomus turgidum (strain DSM 6724 / Z-1310): proA, Gamma-glutamyl phosphate reductase (B8E0D2; by sequence model)
- Dinoroseobacter shibae (strain DSM 16493 / NCIMB 14021 / DFL 12): proA, Gamma-glutamyl phosphate reductase (A8LK12; by sequence model)
- Ectopseudomonas mendocina (strain ymp) (Pseudomonas mendocina): proA, Gamma-glutamyl phosphate reductase (A4XYY4; by sequence model)
- Enterobacter sp. (strain 638): proA, Gamma-glutamyl phosphate reductase (A4W6X5; by sequence model)
- Enterococcus faecalis (strain ATCC 700802 / V583): proA, Gamma-glutamyl phosphate reductase (Q839W3; by sequence model)
- Erwinia tasmaniensis (strain DSM 17950 / CFBP 7177 / CIP 109463 / NCPPB 4357 / Et1/99): proA, Gamma-glutamyl phosphate reductase (B2VHM6; by sequence model)
- Erythrobacter litoralis (strain HTCC2594): proA, Gamma-glutamyl phosphate reductase (Q2N9V1; by sequence model)
- Escherichia coli (strain 55989 / EAEC): proA, Gamma-glutamyl phosphate reductase (B7L3Z5; by sequence model)
- Escherichia coli (strain ATCC 8739 / DSM 1576 / NBRC 3972 / NCIMB 8545 / WDCM 00012 / Crooks): proA, Gamma-glutamyl phosphate reductase (B1J0Z1; by sequence model)
- Escherichia coli (strain K12 / DH10B): proA, Gamma-glutamyl phosphate reductase (B1XDY6; by sequence model)
- Escherichia coli (strain K12 / MC4100 / BW2952): proA, Gamma-glutamyl phosphate reductase (C4ZTA0; by sequence model)
- Escherichia coli (strain SE11): proA, Gamma-glutamyl phosphate reductase (B6I023; by sequence model)
- Escherichia coli (strain SMS-3-5 / SECEC): proA, Gamma-glutamyl phosphate reductase (B1LHT9; by sequence model)
- Escherichia coli (strain UTI89 / UPEC): proA, Gamma-glutamyl phosphate reductase (Q1RFS7; by sequence model)
- Escherichia coli O127:H6 (strain E2348/69 / EPEC): proA, Gamma-glutamyl phosphate reductase (B7UJD1; by sequence model)
- Escherichia coli O139:H28 (strain E24377A / ETEC): proA, Gamma-glutamyl phosphate reductase (A7ZI02; by sequence model)
- Escherichia coli O157:H7: proA, Gamma-glutamyl phosphate reductase (Q8X7N4; by sequence model)
- Escherichia coli O157:H7 (strain EC4115 / EHEC): proA, Gamma-glutamyl phosphate reductase (B5Z1I7; by sequence model)
